E2F5 (E2F transcription factor 5)
Homo sapiens, CollecTRI2

Regulator class: DNA-binding transcription factor
Content: signed links from curated resources and from text mining of abstracts (ExTRI2); counts in brackets are statements of an increase or a decrease

Activated targets (15):
- DHFR (dihydrofolate reductase): ExTRI2; PMID 9121444
- TP73 (tumor protein p73): ExTRI2; PMID 31028178
- RMI1 (RecQ mediated genome instability 1): ExTRI2; PMID 21432623
- MYCN (MYCN proto-oncogene, bHLH transcription factor): ExTRI2 (2 up, 0 down); PMID 34746136
- UTRN (utrophin): ExTRI2 (2 up, 0 down); PMID 28606997
- MCIDAS (multiciliate differentiation and DNA synthesis associated cell cycle protein): ExTRI2; PMID 26882546
- FGFR2 (fibroblast growth factor receptor 2): ExTRI2, NTNU Curated (2 up, 0 down); PMID 12944911
- CDK13 (cyclin dependent kinase 13): ExTRI2; PMID 33390186
- FOXJ1 (forkhead box J1): ExTRI2; PMID 26882546
- ASF1B (anti-silencing function 1B histone chaperone): ExTRI2, TFactS (2 up, 0 down); PMID 17328667
- CLU (clusterin): ExTRI2; PMID 26825228
- DTL (denticleless E3 ubiquitin protein ligase adapter): ExTRI2, NTNU Curated; PMID 18213392
- FSHR (follicle stimulating hormone receptor): ExTRI2, TRRUST, GEREDB, NTNU Curated (3 up, 0 down); PMID 11883315
- AQP1 (aquaporin 1 (Colton blood group)): ExTRI2; PMID 26825228
- CDCA7 (cell division cycle associated 7): ExTRI2; PMID 16580749

Repressed targets (11):
- BBC3 (BCL2 binding component 3): ExTRI2; PMID 33000282
- HMOX1 (heme oxygenase 1): ExTRI2; PMID 25422988
- CDKN1A (cyclin dependent kinase inhibitor 1A): ExTRI2; PMID 22193543
- CBX5 (chromobox 5): ExTRI2, SIGNOR, NTNU Curated (0 up, 5 down); PMID 21374739
- PMAIP1 (phorbol-12-myristate-13-acetate-induced protein 1): ExTRI2; PMID 33000282
- DIRAS3 (DIRAS family GTPase 3): NTNU Curated; PMID 16638845
- TERT (telomerase reverse transcriptase): NTNU Curated; PMID 12368233
- MYC (MYC proto-oncogene, bHLH transcription factor): ExTRI2, TRRUST, NTNU Curated, DoRothEA_A (0 up, 2 down); PMID 17132729, 12150900
- TP53 (tumor protein p53): ExTRI2; PMID 33000282
- BAX (BCL2 associated X, apoptosis regulator): ExTRI2; PMID 33000282
- ID1 (inhibitor of DNA binding 1): ExTRI2; PMID 25422988

Targets with no sign in the literature, given a positive sign by the database's default rules (14):
- BCL2 (BCL2 apoptosis regulator): ExTRI2; PMID 36150222
- BRCA1 (BRCA1 DNA repair associated): HTRI; PMID 17106239
- CAT (catalase): ExTRI2; PMID 36150222
- CSF2 (colony stimulating factor 2): ExTRI2; PMID 19056356
- E2F1 (E2F transcription factor 1): ExTRI2, GEREDB; PMID 18385796
- E2F3 (E2F transcription factor 3): ExTRI2; PMID 18385796
- LOXL2 (lysyl oxidase like 2): TRRUST; PMID 20012301
- MAP3K14 (mitogen-activated protein kinase kinase kinase 14): ExTRI2; PMID 36945490, 37567906
- MAPK3 (mitogen-activated protein kinase 3): ExTRI2; PMID 36150222
- MMP2 (matrix metallopeptidase 2): ExTRI2; PMID 32386317
- MMP9 (matrix metallopeptidase 9): ExTRI2; PMID 32386317
- MT1G (metallothionein 1G): HTRI; PMID 15735762
- SERPINB2 (serpin family B member 2): ExTRI2; PMID 16397580
- TFPI2 (tissue factor pathway inhibitor 2): ExTRI2; PMID 32386317
